RHEA:83203: (6Z)-octadecenoate + ATP + CoA = (6Z)-octadecenoyl-CoA + AMP + diphosphate

Left side:
- (6Z)-octadecenoate [petroselinate]: CHEBI:32375; formula C18H33O2, charge -1; SMILES CCCCCCCCCCC/C=C\CCCCC(=O)[O-]
- ATP [ATP(4−)]: CHEBI:30616; formula C10H12N5O13P3, charge -4; SMILES Nc1ncnc2c1ncn2[C@@H]1O[C@H](COP(=O)([O-])OP(=O)([O-])OP(=O)([O-])[O-])[C@@H](O)[C@H]1O
- CoA [coenzyme A(4−)]: CHEBI:57287; formula C21H32N7O16P3S, charge -4; SMILES CC(C)(COP(=O)([O-])OP(=O)([O-])OC[C@H]1O[C@@H](n2cnc3c(N)ncnc32)[C@H](O)[C@@H]1OP(=O)([O-])[O-])[C@@H](O)C(=O)NCCC(=O)NCCS
Right side:
- (6Z)-octadecenoyl-CoA [(6Z)-octadecenoyl-CoA(4−)]: CHEBI:75123; formula C39H64N7O17P3S, charge -4; SMILES CCCCCCCCCCC/C=C\CCCCC(=O)SCCNC(=O)CCNC(=O)[C@H](O)C(C)(C)COP(=O)([O-])OP(=O)([O-])OC[C@H]1O[C@@H](n2cnc3c(N)ncnc32)[C@H](O)[C@@H]1OP(=O)([O-])[O-]
- AMP [adenosine 5'-monophosphate(2−)]: CHEBI:456215; formula C10H12N5O7P, charge -2; SMILES Nc1ncnc2c1ncn2[C@@H]1O[C@H](COP(=O)([O-])[O-])[C@@H](O)[C@H]1O
- diphosphate [diphosphate(3−)]: CHEBI:33019; formula HO7P2, charge -3; SMILES O=P([O-])([O-])OP(=O)([O-])O
Reaction SMILES (left to right): CCCCCCCCCCC/C=C\CCCCC(=O)[O-].NC1=NC=NC2=C1N=CN2[C@@H]1O[C@H](COP(=O)([O-])OP(=O)([O-])OP(=O)([O-])[O-])[C@@H](O)[C@H]1O.CC(C)(COP(=O)([O-])OP(=O)([O-])OC[C@H]1O[C@@H](N2C=NC3=C2N=CN=C3N)[C@H](O)[C@@H]1OP(=O)([O-])[O-])[C@@H](O)C(=O)NCCC(=O)NCCS>>CCCCCCCCCCC/C=C\CCCCC(=O)SCCNC(=O)CCNC(=O)[C@H](O)C(C)(C)COP(=O)([O-])OP(=O)([O-])OC[C@H]1O[C@@H](N2C=NC3=C2N=CN=C3N)[C@H](O)[C@@H]1OP(=O)([O-])[O-].NC1=NC=NC2=C1N=CN2[C@@H]1O[C@H](COP(=O)([O-])[O-])[C@@H](O)[C@H]1O.O=P([O-])([O-])OP(=O)([O-])O
Status: preliminary, chemically balanced.
Gene Ontology function: GO:0004467 long-chain fatty acid-CoA ligase activity
Comment: Inferred from experimental evidence in parent RHEA:15421.
Specific form of: a long-chain fatty acid + ATP + CoA = a long-chain fatty acyl-CoA + AMP + diphosphate (RHEA:15421)

Enzymes curated in Swiss-Prot (19 proteins, 7 organisms):
- Bos taurus (Bovine): ACSBG1, Long-chain-fatty-acid--CoA ligase ACSBG1 (Q2KHW5; physiological direction left-to-right; by similarity)
- Cavia porcellus (Guinea pig): ACSL1, Long-chain-fatty-acid--CoA ligase 1 (Q9JID6; physiological direction left-to-right; by similarity)
- Homo sapiens (Human): ACSL4, Long-chain-fatty-acid--CoA ligase 4 (O60488; physiological direction left-to-right; by similarity); ACSL3, Fatty acid CoA ligase Acsl3 (O95573; physiological direction left-to-right; by similarity); ACSL1, Long-chain-fatty-acid--CoA ligase 1 (P33121; physiological direction left-to-right; curator inference; PMID:21242590); ACSBG1, Long-chain-fatty-acid--CoA ligase ACSBG1 (Q96GR2; physiological direction left-to-right; curator inference; PMID:12975357); ACSL5, Long-chain-fatty-acid--CoA ligase 5 (Q9ULC5; physiological direction left-to-right; by similarity)
- Macaca fascicularis (Crab-eating macaque) (Cynomolgus monkey): ACSBG1, Long-chain-fatty-acid--CoA ligase ACSBG1 (Q4R4P9; physiological direction left-to-right; by similarity)
- Mus musculus (Mouse): Acsl1, Long-chain-fatty-acid--CoA ligase 1 (P41216; physiological direction left-to-right; curator inference; PMID:21245374); Acsl5, Long-chain-fatty-acid--CoA ligase 5 (Q8JZR0; physiological direction left-to-right; by similarity); Acsbg1, Long-chain-fatty-acid--CoA ligase ACSBG1 (Q99PU5; physiological direction left-to-right; by similarity); Acsl3, Fatty acid CoA ligase Acsl3 (Q9CZW4; physiological direction left-to-right; by similarity); Acsl4, Long-chain-fatty-acid--CoA ligase 4 (Q9QUJ7; physiological direction left-to-right; by similarity)
- Pongo abelii (Sumatran orangutan) (Pongo pygmaeus abelii): ACSL3, Fatty acid CoA ligase Acsl3 (Q5R668; physiological direction left-to-right; by similarity)
- Rattus norvegicus (Rat): Acsl4, Long-chain-fatty-acid--CoA ligase 4 (O35547; physiological direction left-to-right; curator inference; PMID:28209804); Acsl5, Long-chain-fatty-acid--CoA ligase 5 (O88813; physiological direction left-to-right; curator inference; PMID:9722683); Acsl1, Long-chain-fatty-acid--CoA ligase 1 (P18163; physiological direction left-to-right; by similarity); Acsl3, Fatty acid CoA ligase Acsl3 (Q63151; physiological direction left-to-right; curator inference; PMID:8663269); Acsbg1, Long-chain-fatty-acid--CoA ligase ACSBG1 (Q924N5; physiological direction left-to-right; by similarity)
